A drug

[Properties]
Formula: C22H34N2O4. 2HCl
Exact mass: 462.2052
Mol weight: 463.43

[Efficacy]
Hemostatic

Name of this drug: Oxamarin hydrochloride (USAN)
KEGG drug D05280
Also called: Oxamarin dihydrochloride

[Cross-references]
PubChem: 47206986
LigandBox: D05280
